# NLR family CARD domain-containing protein 3
KEGG ortholog K22614
Symbol: NLRC3, NOD3

[Functional classification]
  KEGG Orthology (KO) > Brite Hierarchies > Protein families: signaling and cellular processes > Pattern recognition receptors
  Pattern recognition receptors > Cytoplasmic pattern recognition receptors > NOD-like receptors

[Genes in model organisms]
  Homo sapiens (human): NLRC3
  Mus musculus (house mouse): Nlrc3
  Rattus norvegicus (rat): Nlrc3
  Danio rerio (zebrafish): si:ch211-236p5.3, si:ch211-15j1.5, si:ch211-15j1.1, zgc:194906, si:dkey-222h21.10, si:dkey-222h21.7, si:ch73-236c18.7, si:zfos-364h11.1, 100334847, si:ch211-278p9.2, si:ch73-236c18.2, si:ch211-278p9.1, si:dkey-222h21.11, si:dkey-72l17.5, 103910999, si:ch211-76m11.3, si:dkeyp-77c4.1, 108183923, nlrc3, 110439408, si:ch211-194e1.7, si:ch211-114l13.13, si:dkey-222h21.1, si:dkey-222h21.3, si:dkey-222h21.5, si:dkey-222h21.9, nlrc10, si:ch211-194e1.9

[References]
  Conti BJ et al. CATERPILLER 16.2 (CLR16.2), a novel NBD/LRR family member that negatively regulates T cell function. J Biol Chem 280:18375-85 (2005) doi:10.1074/jbc.M413169200
